TIMM50 (translocase of inner mitochondrial membrane 50 homolog (S. cerevisiae))
Signalling relations curated in SPIKE. Organism: Homo sapiens.

- Interacts with: TSC22D1 (Y2H) [PMID 17145710, 17353931]; NFKB2 [PMID 14743216]; ARAF (Y2H) [PMID 12620389]; MAP3K14 (IP) [PMID 14743216]; ZHX2 (Y2H) [PMID 12620389]; PAFAH1B2 (IP) [PMID 16169070]; YWHAZ (Y2H) [PMID 17145710]; DNM1 (IP) [PMID 16169070]; MAP3K1 [PMID 14743216]; MAGED1 (Y2H) [PMID 17145710, 17353931]; RPAIN [PMID 14743216]; MAP4K4 [PMID 14743216]; IKBKB [PMID 14743216]; NFKB1 (IP) [PMID 14743216]; AKTIP (Y2H) [PMID 17145710, 17353931]; NFKBIB [PMID 14743216]; RIPK1 (IP) [PMID 14743216]; SIL1 (IP) [PMID 17353931]; MAP3K3 [PMID 14743216]; NFKBIA [PMID 14743216]; TRAF1 [PMID 14743216]; TNFRSF1A [PMID 14743216]; TNFRSF1B [PMID 14743216]; PRIM1 [PMID 14743216]; PSMA1 (IP) [PMID 16713569]
- Interacts with: PELO (Y2H) [PMID 17145710, 17353931]; RELA (IP) [PMID 14743216]; SLA (Y2H) [PMID 17145710]; BRAF (Y2H) [PMID 12620389]; MPRIP [PMID 14743216]; CTBP2 (IP) [PMID 16713569]; NFKBIE [PMID 14743216]; RELB (IP) [PMID 14743216]; IKBKG [PMID 14743216]; TAB2 [PMID 14743216]; RIPK3 (IP) [PMID 14743216]; SLMAP (IP) [PMID 17353931]; PHB2 (Y2H) [PMID 17145710, 17353931]